Sorgolactone
KEGG compound C09186

## Properties
Formula: C18H20O5
Exact mass: 316.1311
Mol weight: 316.35

## Classification
Phytochemical compounds > Terpenoids > Carotenoids and apocarotenoids > Apocarotenoids

## Cross-references
CAS: 141262-39-7
PubChem: 11378
ChEBI: 9205
KNApSAcK: C00003483
NIKKAJI: J634.736C
